OptFlux repository model iMA871: Urea cycle
Organism: an organism that the file does not name
4 reactions and 4 genes.

- Argininosuccinate <-> L-Arginine_C6H14N4O2 + Fumarate_C4H4O4 in the mitochondria. Argininosuccinate lyase (EC 4.3.2.1), encoded by g51912.
- L-Arginine_C6H14N4O2 + H2O_H2O -> Urea_CH4N2O + L-Ornithine_C5H12N2O2 in the mitochondria. Arginase (EC 3.5.3.1), encoded by g41557.
- L-Ornithine_C5H12N2O2 + Carbamoyl phosphate_CH4NO5P -> Orthophosphate_H3O4P + L-Citrulline_C6H13N3O3 in the mitochondria. Ornithine carbamoyltransferase (argB) (EC 2.1.3.3), no gene assigned.
- ATP_C10H16N5O13P3 + L-Aspartate_C4H7NO4 + L-Citrulline_C6H13N3O3 <-> Pyrophosphate_H4O7P2 + Argininosuccinate + AMP_C10H14N5O7P in the mitochondria. Argininosuccinate synthase (EC 6.3.4.5), encoded by g43683 or g40489.